PRKCQ (Homo sapiens): relations recorded in INOH
Pathway Commons derived these pairs by rule from the database's reactions. Any PMIDs belong to those reactions, and may not test the pair. Where INOH names a whole class, such as kinases, every member is listed, tested or not.

PRKCQ changes the state of CARD11 [PMID 16356853, 16356855, 16356856, 17098202, 17468049, 19706536 and 4 more].
PRKCQ controls phosphorylation of AKT1 [PMID 15996891, 16303314]; AKT2 [PMID 15996891, 16303314]; AKT3 [PMID 15996891, 16303314]; CARD11 [PMID 16356853, 16356855, 16356856, 17098202, 17468049, 19706536 and 3 more].